# The Constitutive Expresser of Pathogenesis-related 5 (CPR5) Family (TC 8.A.138)

Transporter Classification Database family. Class 8: Accessory Factors Involved in Transport; subclass 8.A: Auxiliary transport proteins.

The Constitutive Expresser of Pathogenesis-related 5 (CPR5) Family Arabidopsis CONSTITUTIVE EXPRESSER of PATHOGENESIS-RELATED 5 (CPR5) has 564 aas and 5 C-terminal TMSs in a 1 + 4 TMS arrangement. It plays a role in gating as part of the nuclear pore complex (NPC), and mutations in CPR5 cause multiple defects, including aberrant trichomes, reduced ploidy levels, reduced growth and enhanced resistance to bacterial and fungal pathogens (Faisal et al. 2020). It regulates negatively the senescence and chlorotic lesions induced by biotic (e.g. pathogens) and abiotic (e.g. sugars, darkness) agents, probably by controlling programmed cell death (PDC) (Yoshida et al. 2002). It is a negative regulator of plant programmed cell death (PCD) and effector-triggered immunity (ETI) (Wang et al. 2014). It is a nucleoporin that when mutant, activates autoimmune responses that partially mimic effector-triggered immunity (ETI) (Xu et al. 2021).